Curated chemical-gene interactions, Comparative Toxicogenomics Database
Organism: Mus musculus

The compound results in decreased expression of mRNA:
- Ahr, Ahrr, Cyp1a1, Il17a, Il22 (PMID 25203682)
- Cxcl5 (PMID 28973351)

The compound results in decreased activity of protein:
- Ahr (PMID 24752502)
- Cyp1a1 (PMID 30793600)

The compound results in decreased expression of protein:
- Ahr (PMID 25178717)

The compound results in increased expression of mRNA:
- Hmox1 (PMID 34036678)

Interactions in context:
- [the compound co-treated with Benzo(a)pyrene] results in increased expression of ACTA2 protein (PMID 33429317)
- the compound binds to and results in decreased activity of AHR protein (PMID 25203682)
- [the compound binds to and results in decreased activity of AHR protein] which results in decreased expression of and results in decreased secretion of IL17A protein (PMID 25203682)
- [the compound binds to and results in decreased activity of AHR protein] which results in decreased expression of IL17A mRNA (PMID 25203682)
- [the compound binds to and results in decreased activity of AHR protein] which results in decreased secretion of IL22 mRNA (PMID 25203682)
- [the compound co-treated with Benzo(a)pyrene] results in decreased expression of AHR protein (PMID 25178717)
- the compound inhibits the reaction [Benzo(a)pyrene affects the localization of AHR protein] (PMID 33429317)
- the compound inhibits the reaction [bisphenol A affects the localization of AHR protein] (PMID 38200540)
- the compound inhibits the reaction [rutecarpine results in increased localization of AHR protein] (PMID 19853001)
- the compound inhibits the reaction [sodium arsenite promotes the reaction [deoxynivalenol results in increased expression of AHR mRNA]] (PMID 35381244)
- the compound inhibits the reaction [sodium arsenite promotes the reaction [deoxynivalenol results in increased expression of AHR protein]] (PMID 35381244)
- the compound inhibits the reaction [Tetrachlorodibenzodioxin affects the localization of AHR protein] (PMID 20634293)
- the compound inhibits the reaction [Tetrachlorodibenzodioxin binds to and results in increased activity of AHR protein] (PMID 20634293)
- the compound inhibits the reaction [Tetrachlorodibenzodioxin results in increased expression of AHR protein] (PMID 28836330)
- Etoricoxib inhibits the reaction [the compound results in increased activity of AHR protein] (PMID 37890551)
- the compound inhibits the reaction [Tetrachlorodibenzodioxin results in decreased expression of ALPL mRNA] (PMID 25194622)
- the compound inhibits the reaction [alpinetin promotes the reaction [Dextran Sulfate results in increased expression of ATG5 mRNA]] (PMID 31676321)
- the compound inhibits the reaction [sodium arsenite promotes the reaction [deoxynivalenol results in increased expression of ATG5 mRNA]] (PMID 35381244)
- the compound inhibits the reaction [sodium arsenite promotes the reaction [deoxynivalenol results in increased expression of ATG5 protein]] (PMID 35381244)
- the compound inhibits the reaction [alpinetin promotes the reaction [Dextran Sulfate results in increased expression of ATG7 mRNA]] (PMID 31676321)
- the compound inhibits the reaction [indeno(1,2,3-cd)pyrene promotes the reaction [Antigens, Dermatophagoides results in increased expression of BCL6 mRNA]] (PMID 36975775)
- the compound inhibits the reaction [[Dextran Sulfate co-treated with alpinetin] results in increased expression of BECN1 protein] (PMID 31676321)
- the compound inhibits the reaction [sodium arsenite promotes the reaction [deoxynivalenol results in increased expression of BECN1 mRNA]] (PMID 35381244)
- the compound inhibits the reaction [alpinetin inhibits the reaction [Dextran Sulfate results in increased cleavage of CASP3 protein]] (PMID 31676321)
- the compound inhibits the reaction [Tetrachlorodibenzodioxin results in increased expression of CBL mRNA] (PMID 39880321)
- the compound inhibits the reaction [Tetrachlorodibenzodioxin results in increased expression of CBL protein] (PMID 39880321)
- the compound inhibits the reaction [Tetrachlorodibenzodioxin results in decreased expression of CCNA2 protein] (PMID 24013123)
- the compound inhibits the reaction [Tetrachlorodibenzodioxin results in decreased expression of CCND1 protein] (PMID 24013123)
- the compound inhibits the reaction [Tetrachlorodibenzodioxin results in increased expression of CDKN1B protein] (PMID 24013123)
- the compound inhibits the reaction [sodium arsenite promotes the reaction [deoxynivalenol results in decreased expression of CLDN1 mRNA]] (PMID 35381244)
- the compound promotes the reaction [sodium arsenite promotes the reaction [deoxynivalenol results in decreased expression of CLDN1 protein]] (PMID 35381244)
- the compound inhibits the reaction [IL1B protein results in increased expression of CXCL5 mRNA] (PMID 28973351)
- the compound inhibits the reaction [1,2-naphthoquinone results in increased expression of CYP1A1 mRNA] (PMID 26558468)
- the compound inhibits the reaction [2-tert-butyl-4-quinone results in increased expression of CYP1A1 mRNA] (PMID 26558468)
- the compound inhibits the reaction [6-formylindolo(3,2-b)carbazole results in increased activity of CYP1A1 protein] (PMID 30793600)
- the compound inhibits the reaction [carbendazim results in increased expression of CYP1A1 protein] (PMID 27286660)
- the compound inhibits the reaction [cyprodinil results in increased expression of CYP1A1 mRNA] (PMID 23228475)
- the compound inhibits the reaction [cyprodinil results in increased expression of CYP1A1 protein] (PMID 23228475)
- the compound inhibits the reaction [Dexlansoprazole results in increased expression of CYP1A1 mRNA] (PMID 39832710)
- the compound inhibits the reaction [Dexlansoprazole results in increased expression of CYP1A1 protein] (PMID 39832710)
- the compound inhibits the reaction [Methylcholanthrene results in increased activity of and results in increased expression of CYP1A1 protein] (PMID 19853001)
- the compound inhibits the reaction [Methylcholanthrene results in increased expression of CYP1A1 mRNA] (PMID 19853001)
- the compound inhibits the reaction [rutecarpine results in increased activity of and results in increased expression of CYP1A1 protein] (PMID 19853001)
- the compound inhibits the reaction [rutecarpine results in increased expression of CYP1A1 mRNA] (PMID 19853001)
- the compound inhibits the reaction [Smoke results in increased expression of CYP1A1 mRNA] (PMID 23069111)
- the compound inhibits the reaction [Smoke results in increased expression of CYP1A1 protein] (PMID 23069111)
- the compound inhibits the reaction [sodium arsenite promotes the reaction [deoxynivalenol results in increased expression of CYP1A1 mRNA]] (PMID 35381244)
- the compound inhibits the reaction [Telmisartan results in increased expression of CYP1A1 mRNA] (PMID 39480548)
- the compound inhibits the reaction [Telmisartan results in increased expression of CYP1A1 protein] (PMID 39480548)
- the compound inhibits the reaction [Tetrachlorodibenzodioxin results in increased expression of CYP1A1 mRNA] (PMID 31878777)
- the compound inhibits the reaction [Tetrachlorodibenzodioxin results in increased expression of CYP1A1 protein] (PMID 24013123, 28836330, 31878777)
- [Acetylcysteine co-treated with the compound] inhibits the reaction [6-formylindolo(3,2-b)carbazole results in increased activity of CYP1A1 protein] (PMID 30793600)
- [Buthionine Sulfoximine co-treated with the compound] inhibits the reaction [6-formylindolo(3,2-b)carbazole results in increased activity of CYP1A1 protein] (PMID 30793600)
- the compound inhibits the reaction [mono-(2-ethylhexyl)phthalate results in decreased expression of CYP1B1 mRNA] (PMID 34954075)
- the compound inhibits the reaction [Tetrachlorodibenzodioxin results in increased expression of CYP1B1 protein] (PMID 24013123)
- the compound inhibits the reaction [alpha-naphthoflavone results in increased expression of DDIT3 protein] (PMID 30508555)
- the compound inhibits the reaction [6-formylindolo(3,2-b)carbazole results in increased expression of GCLC mRNA] (PMID 34036678)
- the compound inhibits the reaction [Smoke results in increased expression of HSP90AA1 mRNA] (PMID 23069111)
- the compound inhibits the reaction [Smoke results in increased expression of HSP90AA1 protein] (PMID 23069111)
- the compound inhibits the reaction [4,4'-bisphenol F results in increased secretion of IL17A protein] (PMID 32911021)
- the compound inhibits the reaction [bisphenol A affects the secretion of IL17A protein] (PMID 32911021)
- the compound inhibits the reaction [Tetrachlorodibenzodioxin results in increased secretion of IL17A protein] (PMID 32911021)
- the compound promotes the reaction [sodium arsenite promotes the reaction [deoxynivalenol results in increased expression of IL1B mRNA]] (PMID 35381244)
- the compound inhibits the reaction [IL21 protein promotes the reaction [Tetrachlorodibenzodioxin results in increased expression of IL22 mRNA]] (PMID 35295139)
- the compound inhibits the reaction [indeno(1,2,3-cd)pyrene promotes the reaction [Antigens, Dermatophagoides results in increased expression of IL21 mRNA]] (PMID 36975775)
- the compound inhibits the reaction [4,4'-bisphenol F results in increased secretion of IL22 protein] (PMID 32911021)
- the compound inhibits the reaction [bisphenol A results in increased secretion of IL22 protein] (PMID 32911021)
- the compound inhibits the reaction [Tetrachlorodibenzodioxin results in increased expression of IL22 mRNA] (PMID 35295139)
- the compound promotes the reaction [6-formylindolo(3,2-b)carbazole results in increased secretion of IL22 protein] (PMID 32911021)
- the compound promotes the reaction [sodium arsenite promotes the reaction [deoxynivalenol results in increased expression of IL6 mRNA]] (PMID 35381244)
- the compound inhibits the reaction [[indeno(1,2,3-cd)pyrene co-treated with Antigens, Dermatophagoides] results in increased expression of IRF4 mRNA] (PMID 36975775)
- the compound inhibits the reaction [[Dextran Sulfate co-treated with alpinetin] results in increased expression of and results in increased lipidation of MAP1LC3B protein] (PMID 31676321)
- the compound inhibits the reaction [sodium arsenite promotes the reaction [deoxynivalenol results in increased expression of MAP1LC3B mRNA]] (PMID 35381244)
- the compound inhibits the reaction [Tetrachlorodibenzodioxin results in increased phosphorylation of MAPK1 protein] (PMID 25194622)
- the compound inhibits the reaction [Tetrachlorodibenzodioxin results in increased phosphorylation of MAPK3 protein] (PMID 25194622)
- the compound inhibits the reaction [alpinetin inhibits the reaction [Dextran Sulfate results in increased activity of MPO protein]] (PMID 31676321)
- the compound inhibits the reaction [Smoke results in increased expression of NFE2L2 mRNA] (PMID 23069111)
- the compound inhibits the reaction [Smoke results in increased expression of NFE2L2 protein] (PMID 23069111)
- [6-formylindolo(3,2-b)carbazole co-treated with the compound] results in decreased expression of NFE2L2 mRNA (PMID 34036678)
- the compound inhibits the reaction [Tetrachlorodibenzodioxin results in decreased expression of NOS1 mRNA] (PMID 36782369)
- the compound inhibits the reaction [Tetrachlorodibenzodioxin results in decreased expression of NOS1 protein] (PMID 36782369)
- the compound promotes the reaction [sodium arsenite promotes the reaction [deoxynivalenol results in decreased expression of OCLN mRNA]] (PMID 35381244)
- the compound inhibits the reaction [alpinetin inhibits the reaction [Dextran Sulfate results in increased phosphorylation of RPS6 protein]] (PMID 31676321)
- the compound inhibits the reaction [alpinetin inhibits the reaction [Dextran Sulfate results in increased phosphorylation of RPS6KB1 protein]] (PMID 31676321)
- the compound inhibits the reaction [[Dextran Sulfate co-treated with alpinetin] results in decreased expression of SQSTM1 protein] (PMID 31676321)
- the compound inhibits the reaction [alpinetin inhibits the reaction [Dextran Sulfate results in increased expression of SUV39H1 protein]] (PMID 31676321)
- the compound inhibits the reaction [Tetrachlorodibenzodioxin results in decreased expression of SYP mRNA] (PMID 36782369)
- the compound promotes the reaction [sodium arsenite promotes the reaction [deoxynivalenol results in decreased expression of TJP1 mRNA]] (PMID 35381244)
- the compound promotes the reaction [sodium arsenite promotes the reaction [deoxynivalenol results in increased expression of TNF mRNA]] (PMID 35381244)
- the compound inhibits the reaction [alpinetin inhibits the reaction [Dextran Sulfate results in decreased expression of TSC2 protein]] (PMID 31676321)
- the compound inhibits the reaction [Tetrachlorodibenzodioxin results in decreased expression of TUBB3 mRNA] (PMID 36782369)

Effects on cell and tissue processes:
- the compound inhibits the reaction [alpinetin inhibits the reaction [Dextran Sulfate results in increased apoptotic process]], in Intestines, Epithelial Cells (PMID 31676321)
- the compound promotes the reaction [Smoke analog results in increased apoptotic process], in Lung, Fibroblasts, Cells, Cultured (PMID 25178717)
- the compound results in decreased blastocyst formation, in Embryo, Mammalian (PMID 36029422)
- the compound inhibits the reaction [Thapsigargin results in decreased cell growth], in Hippocampus, Neurons, Cell Line (PMID 30508555)
- [the compound binds to and results in decreased activity of AHR protein] which results in decreased interleukin-17 production, in Th17 Cells (PMID 25203682)
- [the compound binds to and results in decreased activity of AHR protein] which results in decreased interleukin-22 production, in Th17 Cells (PMID 25203682)
- the compound inhibits the reaction [2,2-(2-chlorophenyl-4'-chlorophenyl)-1,1-dichloroethene results in increased lactate dehydrogenase activity], in Embryo, Mammalian, Neocortex, Cells, Cultured (PMID 32721735)
- the compound inhibits the reaction [Dichlorodiphenyl Dichloroethylene results in increased lactate dehydrogenase activity], in Embryo, Mammalian, Neocortex, Cells, Cultured (PMID 32721735)
- the compound results in increased negative regulation of cardiac muscle cell differentiation, in Mouse Embryonic Stem Cells, Myocytes, Cardiac (PMID 24058054)
- the compound inhibits the reaction [Tetrachlorodibenzodioxin affects negative regulation of cell population proliferation], in Liver, Stem Cells, Cells, Cultured (PMID 24013123)
- the compound affects plasma cell differentiation, in B-Lymphocytes (PMID 22572380)
- the compound inhibits the reaction [Particulate Matter results in increased positive regulation of lymphocyte chemotaxis], in Lung (PMID 29724254)
- the compound inhibits the reaction [Particulate Matter results in increased positive regulation of neutrophil extravasation], in Lung (PMID 29724254)
- the compound inhibits the reaction [Particulate Matter results in increased positive regulation of T-helper 17 type immune response], in Lung (PMID 29724254)
- the compound affects regulation of cardiac muscle cell contraction, in Mouse Embryonic Stem Cells, Myocytes, Cardiac (PMID 24058054)
- [the compound co-treated with Acetylcysteine co-treated with 6-formylindolo(3,2-b)carbazole] affects T cell homeostasis, in Lymphocytes (PMID 34036678)
- [the compound co-treated with Buthionine Sulfoximine co-treated with 6-formylindolo(3,2-b)carbazole] affects T cell homeostasis, in Lymphocytes (PMID 34036678)
- the compound inhibits the reaction [2-(1'H-indole-3'-carbonyl)thiazole-4-carboxylic acid methyl ester results in increased T cell proliferation], in Intestines, Lymph Nodes (PMID 29672155)

Compound: 2-methyl-2H-pyrazole-3-carboxylic acid (2-methyl-4-o-tolylazophenyl)amide (MeSH C511621)
